Reactions and enzymes of one metabolic pathway
- flavone 3'-O-methyltransferase (EC 2.1.1.42) [Arabidopsis thaliana OMT1]; quercetin 3-O-methyltransferase (EC 2.1.1.76);  (EC 2.1.1); tricetin 3',4',5'-O-trimethyltransferase (EC 2.1.1.169); tricin synthase (EC 2.1.1.175); flavonoid 3',5'-methyltransferase (EC 2.1.1.267): S-adenosyl-L-methionine + myricetin = S-adenosyl-L-homocysteine + 3-O-methyl-myricetin
   note: Is a subreaction of 2.1.1.149  The enzyme from |FRAME: TAX-4058| (Madagascar periwinkle) is unusual as it carries out two methylations of the same substrate. Also catalyses the methylation of dihydromyricetin.  The other reaction is  |FRAME: RXN-8452|; natural substrates
   ids: KEGG R06815; MetaCyc RXN-13912,RXN-8451; SABIO-RK 6390; BRENDA BS380273,BS415223
- quercetin 3-O-methyltransferase (EC 2.1.1.76);  (EC 2.1.1): S-adenosyl-L-methionine + 3'-O-methylmyricetin = S-adenosyl-L-homocysteine + 3,3'-O-dimethylmyricetin
   note: natural substrates
   ids: MetaCyc RXN-13913; BRENDA BS421331
- flavonoid 3',5'-methyltransferase (EC 2.1.1.267): S-adenosyl-L-methionine + 3'-O-methylmyricetin = S-adenosyl-L-homocysteine + 3',5'-di-O-methylmyricetin
   note: Is a subreaction of 2.1.1.149  The enzyme from |FRAME: TAX-4058| (Madagascar periwinkle) is unusual as it carries out two methylations of the same substrate. Also catalyses the methylation of dihydromyricetin.  The other reaction is  |FRAME: RXN-8451|; natural substrates
   ids: KEGG R06816; MetaCyc RXN-8452; BRENDA BS424031
-  (EC 2.1.1): S-adenosyl-L-methionine + myricetin = 7-O-methylmyricetin + S-adenosyl-L-homocysteine
   note: natural substrates
   ids: MetaCyc RXN-13910
-  (EC 2.1.1): S-adenosyl-L-methionine + 7-O-methylmyricetin = 7,4'-dimethylmyricetin + S-adenosyl-L-homocysteine + H+
   note: natural substrates
   ids: MetaCyc RXN-13911
-  (EC 2.1.1): S-adenosyl-L-methionine + laricitrin = H+ + 3,4'-dimethylmyricetin + S-adenosyl-L-homocysteine
   note: natural substrates
   ids: MetaCyc RXN-13914
-  (EC 2.1.1): S-adenosyl-L-methionine + 3,4'-dimethylmyricetin = 3,4,5'-trimethylmyricetin + S-adenosyl-L-homocysteine
   note: natural substrates
   ids: MetaCyc RXN-13915
-  (EC 2.1.1): S-adenosyl-L-methionine + 3,4,5'-trimethylmyricetin = 7,3,4,5'-tetramethylmyricetin + S-adenosyl-L-homocysteine + H+
   note: natural substrates
   ids: MetaCyc RXN-13916
-  (EC 2.1.1): S-adenosyl-L-methionine + syringetin = 3,4,5'-trimethylmyricetin + S-adenosyl-L-homocysteine
   note: natural substrates
   ids: MetaCyc RXN-13917
-  (EC 2.1.1): S-adenosyl-L-methionine + 3,4,5'-trimethylmyricetin = 3,3,4,5'-tetramethylmyricetin + S-adenosyl-L-homocysteine + H+
   note: natural substrates
   ids: MetaCyc RXN-13918
-  (EC 2.1.1): S-adenosyl-L-methionine + syringetin = 7,3,5'-trimethylmyricetin + S-adenosyl-L-homocysteine
   note: natural substrates
   ids: MetaCyc RXN-13919
-  (EC 2.1.1): S-adenosyl-L-methionine + syringetin = 3,3,5'-trimethylmyricetin + S-adenosyl-L-homocysteine
   note: natural substrates
   ids: MetaCyc RXN-13920
-  (EC 2.1.1): S-adenosyl-L-methionine + 3-O-methylmyricetin = 3,7-dimethylmyricetin + S-adenosyl-L-homocysteine + H+
   note: natural substrates
   ids: MetaCyc RXN-13921
-  (EC 2.1.1): S-adenosyl-L-methionine + 3,7-dimethylmyricetin = 3,7,3'-trimethylmyricetin + S-adenosyl-L-homocysteine + H+
   note: natural substrates
   ids: MetaCyc RXN-13922
-  (EC 2.1.1): S-adenosyl-L-methionine + 3,7,3'-trimethylmyricetin = 3,7,3,5'-tetramethylmyricetin + S-adenosyl-L-homocysteine + H+
   note: natural substrates
   ids: MetaCyc RXN-13923
-  (EC 2.1.1): S-adenosyl-L-methionine + 3,7,3,5'-tetramethylmyricetin = 3,7,3,4,5'-pentamethylmyricetin + S-adenosyl-L-homocysteine + H+
   note: natural substrates
   ids: MetaCyc RXN-13924
-  (EC 2.1.1): S-adenosyl-L-methionine + 7-O-methylmyricetin = 3,7-dimethylmyricetin + S-adenosyl-L-homocysteine + H+
   note: natural substrates
   ids: MetaCyc RXN-13925
Gene names in square brackets are Swiss-Prot proteins with that EC number.

Pathway: polymethylated myricetin biosynthesis (tomato) (MetaCyc pathway; reactions matched in BKMS-react)